Diagram of the main intracellular signaling pathways triggered by agonist binding to somatostatin (SRIF) receptors to exert anti-secretory and anti-proliferative effects
Biological and Biochemical Basis of the Differential Efficacy of First and Second Generation Somatostatin Receptor Ligands in Neuroendocrine Neoplasms. Federico Gatto, et al. Int J Mol Sci. 2019 Aug;20(16):3940. PMC6720449, F1

Diagram of the main intracellular signaling pathways triggered by agonist binding to somatostatin (SRIF) receptors to exert anti-secretory and anti-proliferative effects. (A) Anti-secretory activity of SRIF is regulated by: i) the inhibition of adenylyl cyclase (AC), lowering cyclic adenosine monophosphate (cAMP) levels; ii) the inhibition of voltage-dependent Ca2+ channels; and iii) the activation of outward K+ channels, leading to cell membrane hyperpolarization. (B) Anti-proliferative effects of SRIF are mediated by the activation of the protein tyrosine phosphatases Src homology 2 domain-containing protein tyrosine phosphatase 1 and 2 (SHP-1 and SHP-2) and the protein tyrosine phosphatase receptor type J (PTPRJ). SHP-1 triggers intracellular pro-apoptotic signals involving the induction of p53 and Bax, while SHP-2 activates the tyrosine kinase Src that induces the phosphorylation of PTPη, which, in turn, dephosphorylates PI3K/Akt and ERK1/2, impairing cell proliferation. Green arrows: Activated pathway. Red arrows: Inhibited pathways.
